Organism: Wolinella succinogenes (strain ATCC 29543 / DSM 1740 / CCUG 13145 / JCM 31913 / LMG 7466 / NCTC 11488 / FDC 602W) (Vibrio succinogenes)

Member: D-alanine--D-alanine ligase, gene ddl (WS0438), UniProt Q7MA71, EC 6.3.2.4
  2 D-alanine + ATP = D-alanyl-D-alanine + ADP + phosphate + H(+) [RHEA:11224]
  Cofactors: Mg(2+), Mn(2+)
  Location: Cytoplasm
  Evidence for the pathway: by sequence model
Member: Phospho-N-acetylmuramoyl-pentapeptide-transferase, gene mraY (WS2038), UniProt Q7M7X0, EC 2.7.8.13
  UDP-N-acetyl-alpha-D-muramoyl-L-alanyl-gamma-D-glutamyl-meso-2,6-diaminopimeloyl-D-alanyl-D-alanine + di-trans,octa-cis-undecaprenyl phosphate = di-trans,octa-cis-undecaprenyl diphospho-N-acetyl-alpha-D-muramoyl-L-alanyl-D-glutamyl-meso-2,6-diaminopimeloyl-D-alanyl-D-alanine + UMP [RHEA:28386]
  Cofactors: Mg(2+)
  Location: Cell inner membrane; Multi-pass membrane protein
  Evidence for the pathway: by sequence model
Member: UDP-N-acetylglucosamine 1-carboxyvinyltransferase, gene murA (WS0342), UniProt Q7MAC1, EC 2.5.1.7
  phosphoenolpyruvate + UDP-N-acetyl-alpha-D-glucosamine = UDP-N-acetyl-3-O-(1-carboxyvinyl)-alpha-D-glucosamine + phosphate [RHEA:18681]
  Location: Cytoplasm
  Function: Cell wall formation. Adds enolpyruvyl to UDP-N-acetylglucosamine.
  Evidence for the pathway: by sequence model
Member: UDP-N-acetylmuramoyl-L-alanyl-D-glutamate--2,6-diaminopimelate ligase, gene murE (WS1688), UniProt Q7M8F9, EC 6.3.2.13
  UDP-N-acetyl-alpha-D-muramoyl-L-alanyl-D-glutamate + meso-2,6-diaminopimelate + ATP = UDP-N-acetyl-alpha-D-muramoyl-L-alanyl-gamma-D-glutamyl-meso-2,6-diaminopimelate + ADP + phosphate + H(+) [RHEA:23676]
  Cofactors: Mg(2+)
  Location: Cytoplasm
  Function: Catalyzes the addition of meso-diaminopimelic acid to the nucleotide precursor UDP-N-acetylmuramoyl-L-alanyl-D-glutamate (UMAG) in the biosynthesis of bacterial cell-wall peptidoglycan.
  Evidence for the pathway: by sequence model
Member: UDP-N-acetylglucosamine--N-acetylmuramyl-(pentapeptide) pyrophosphoryl-undecaprenol N-acetylglucosamine transferase, gene murG (WS0323), UniProt Q7MAD4, EC 2.4.1.227
  di-trans,octa-cis-undecaprenyl diphospho-N-acetyl-alpha-D-muramoyl-L-alanyl-D-glutamyl-meso-2,6-diaminopimeloyl-D-alanyl-D-alanine + UDP-N-acetyl-alpha-D-glucosamine = di-trans,octa-cis-undecaprenyl diphospho-[N-acetyl-alpha-D-glucosaminyl-(1->4)]-N-acetyl-alpha-D-muramoyl-L-alanyl-D-glutamyl-meso-2,6-diaminopimeloyl-D-alanyl-D-alanine + UDP + H(+) [RHEA:31227]
  Location: Cell inner membrane; Peripheral membrane protein; Cytoplasmic side
  Function: Cell wall formation. Catalyzes the transfer of a GlcNAc subunit on undecaprenyl-pyrophosphoryl-MurNAc-pentapeptide (lipid intermediate I) to form undecaprenyl-pyrophosphoryl-MurNAc-(pentapeptide)GlcNAc (lipid intermediate II).
  Evidence for the pathway: by sequence model

Pathway: peptidoglycan biosynthesis (cell wall biogenesis) in Wolinella succinogenes (strain ATCC 29543 / DSM 1740 / CCUG 13145 / JCM 31913 / LMG 7466 / NCTC 11488 / FDC 602W) (Vibrio succinogenes).
